Mechanism of neuroprotective and antioxidant effects of genistein by interacting with estrogen receptor
Emerging Signal Regulating Potential of Genistein Against Alzheimer’s Disease: A Promising Molecule of Interest. Md. Sahab Uddin, et al. Front Cell Dev Biol. 2019;7:197. PMC6763641, F3

Mechanism of neuroprotective and antioxidant effects of genistein by interacting with estrogen receptor. Genistein binds to estrogen receptor activates a signaling pathway leading to phosphorylation of MEK, MAPK and subsequent phosphorylation of IKβ that causes translocation of NFκB and finally upregulating the expression of antioxidant enzymes. Genistein also abates intracellular calcium levels which leads to the reduction of CAMKK1, CAMK4 activation that leads to reduction of tau hyperphosphorylation and NFTs formation. MEK, mitogen-activated protein kinase kinase; MAPK, mitogen-activated protein kinase; IKβ, IKβ kinase; NFκB, nuclear factor kappa-light-chain-enhancer of activated B cells; CAMKK1, calcium/calmodulin-dependent protein kinase kinase I; CAMK4, calcium/calmodulin- dependent protein kinase IV; NFTs, neurofibrillary tangles.

Possible Mus musculus genes, matched automatically to the figure's text: Camkk1, Camk4, Apk
